3-Pyridinecarboxylic acid, 1,4-dihydro-2,6-dimethyl-5-nitro-4-(2-(trifluoromethyl)phenyl)-, Methyl ester
Homo sapiens, Comparative Toxicogenomics Database, MeSH D001498

3-Pyridinecarboxylic acid, 1,4-dihydro-2,6-dimethyl-5-nitro-4-(2-(trifluoromethyl)phenyl)-, Methyl ester results in increased expression of mRNA:
- CYP11B2 (PMID 9139807)
- FOS (PMID 16188231)

Effects on cell and tissue processes:
- 3-Pyridinecarboxylic acid, 1,4-dihydro-2,6-dimethyl-5-nitro-4-(2-(trifluoromethyl)phenyl)-, Methyl ester results in decreased cell population proliferation, in Brain, Cell Line, Tumor (PMID 39674444)
- 3-Pyridinecarboxylic acid, 1,4-dihydro-2,6-dimethyl-5-nitro-4-(2-(trifluoromethyl)phenyl)-, Methyl ester affects cellular calcium ion homeostasis, in Embryonic Stem Cells, Myocytes, Cardiac (PMID 34023961)
- 3-Pyridinecarboxylic acid, 1,4-dihydro-2,6-dimethyl-5-nitro-4-(2-(trifluoromethyl)phenyl)-, Methyl ester promotes the reaction [Amb a I protein, Ambrosia artemisiifolia results in increased histamine secretion mediated by immunoglobulin], in Basophils (PMID 2434591)
- Nitrendipine inhibits the reaction [3-Pyridinecarboxylic acid, 1,4-dihydro-2,6-dimethyl-5-nitro-4-(2-(trifluoromethyl)phenyl)-, Methyl ester promotes the reaction [Amb a I protein, Ambrosia artemisiifolia results in increased histamine secretion mediated by immunoglobulin]], in Basophils (PMID 2434591)
